Receptor: Slc5a6
Organism: Mus musculus
Protein name: Sodium-dependent multivitamin transporter

Ligands in cell-cell communication lists:
- Biotin: listed by MEBOCOST; metabolite transporter; PMID 27084392